MC2R (Homo sapiens): relations recorded in Comparative Toxicogenomics Database
Pathway Commons computed the links between genes from records about chemicals. Many just mean that two genes share a chemical or a treatment in the cited papers.

MC2R is affected by 1,2,5,6,9,10-hexabromocyclododecane [PMID 25765474]; 2,2',4,4',5,5'-hexachlorobiphenyl [PMID 25765474]; 2,2',4,4'-Tetrabromodiphenyl ether [PMID 25765474]; 2,3,7,8-tetrachlorodibenzodioxine [PMID 25765474]; 3',5'-cyclic AMP [PMID 23084589]; 3,3',4,4',5-pentachlorobiphenyl [PMID 25765474]; 8-Br-cAMP [PMID 22079614]; Arsenic Trioxide [PMID 20458559]; CGP 52608 [PMID 28238834]; aflatoxin B1 [PMID 27153756]; alternariol [PMID 23665424]; asbestos [PMID 22398240]; benzo[a]pyrene [PMID 27901495]; bisphenol A [PMID 31601247]; cadmium atom [PMID 35301059]; colforsin daropate hydrochloride [PMID 20726872, 25765474]; enniatin [PMID 25625232]; methylmercury chloride [PMID 25765474]; mycotoxin [PMID 23665424]; perfluorooctane-1-sulfonic acid [PMID 25765474]; tamoxifen [PMID 15590111]; tributylstannane [PMID 25765474]; valproic acid [PMID 20726872].
MC2R is in a complex with RORA.